Text mining of the figure suggests these Homo sapiens genes: ATF2, CREB1, CREB3L4, ATF1, CREB3L2, PRKAR1B, PRKAR2A, PRKAR2B, NR4A1, CREB3L3, CREB3L1, CREB5, CREB3, CREM, PRKACG, PRKAR1A, PRKACA, PRKACB

Caption: Experimental workflow.
Paper: Potential role of the cAMP/PKA/CREB signalling pathway in hypoxic preconditioning and effect on propofol-induced neurotoxicity in the hippocampus of neonatal rats. Ruicong Guan, et al. Mol Med Rep. 2019 Aug;20(2):1837-1845. PMC6625379, F2
Pathway figure: Experimental workflow
